# tripartite motif-containing protein 46
KEGG ortholog K12022
Symbol: TRIM46

Functional classification
- KEGG Orthology (KO) > Brite Hierarchies > Protein families: genetic information processing > Ubiquitin system
- Ubiquitin system > Ubiquitin ligases (E3) > Single Ring-finger type E3 > TRIM/RBCC proteins

Genes in model organisms
- Homo sapiens (human): TRIM46
- Mus musculus (house mouse): Trim46
- Rattus norvegicus (rat): Trim46
- Danio rerio (zebrafish): trim46b, trim46a

References
- Meroni G and Diez-Roux G. TRIM/RBCC, a novel class of 'single protein RING finger' E3 ubiquitin ligases. Bioessays 27:1147-57 (2005) doi:10.1002/bies.20304
